A KEGG ortholog group

Pathways:
* Mismatch repair (map03430)

Functional classification:
* KEGG Orthology (KO) > Brite Hierarchies > Protein families: genetic information processing > DNA repair and recombination proteins
* DNA repair and recombination proteins > Prokaryotic type > SSBR (single strand breaks repair) > MMR (mismatch excision repair) > Mismatch and loop recognition factors

This ortholog is DNA mismatch repair protein MutS.
KEGG ortholog K03555
Symbol: mutS

Genes in model organisms:
* Escherichia coli K-12 MG1655: mutS
* Bacillus subtilis subsp. subtilis 168: mutS
* Pseudomonas aeruginosa PAO1: mutS
* Synechocystis sp. PCC 6803: mutS

Cross-references:
* COG: COG0249

References:
* Cristovao M et al. Single-molecule multiparameter fluorescence spectroscopy reveals directional MutS binding to mismatched bases in DNA. Nucleic Acids Res 40:5448-64 (2012) doi:10.1093/nar/gks138
